Drug: Quadazocine mesylate (USAN)
KEGG drug D05667

[Properties]
- Formula: C25H37NO2. CH4SO3
- Exact mass: 479.2705
- Mol weight: 479.67

[Efficacy]
- Opioid receptor silent antagonist

[Pathways of the targets]
- Neuroactive ligand-receptor interaction (hsa04080)

[Class]
- Neuropsychiatric agent
- DG01564 Opioid receptor agonist
- Analgesic
- DG01586 Opioid receptor antagonist
